LINC03041 (Homo sapiens): relations recorded in Comparative Toxicogenomics Database

LINC03041 is affected by poly(ethylene glycol) [PMID 24888373]; sodium arsenite [PMID 29301061].